MNXR163393: malonyl-CoA:4-hydroxybenzoyl-[4-hydroxyphenylalkanoate synthase] malonyltransferase (4-hydroxyphenylalkanoate-forming)

Reaction: 8 malonyl-CoA (MNXM1106093) + 16 NADPH (MNXM738702) + 4-Hydroxybenzoyl-[acp] (MNXM743674) = 8 CO2 (MNXM13) + 16 NADP(+) (MNXM5) + 8 CoA (MNXM727276) + 17-(4-Hydroxyphenyl)heptadecanoyl-[acp] (MNXM743675) + 8 H2O (WATER)
Not balanced or not checked.
Compounds:
- malonyl-CoA (MNXM1106093; chebi:57384), C24H33N7O19P3S, charge -5, SMILES CC(C)(COP(=O)([O-])OP(=O)([O-])OC[C@H]1O[C@@H](N2C=NC3=C2N=CN=C3N)[C@H](O)[C@@H]1OP(=O)([O-])[O-])[C@@H](O)C(=O)NCCC(=O)NCCSC(=O)CC(=O)[O-]
- NADPH (MNXM738702; chebi:57783), C21H26N7O17P3, charge -4, SMILES NC(=O)C1=CN([C@@H]2O[C@H](COP(=O)([O-])OP(=O)([O-])OC[C@H]3O[C@@H](N4C=NC5=C4N=CN=C5N)[C@H](OP(=O)([O-])[O-])[C@@H]3O)[C@@H](O)[C@H]2O)C=CC1
- 4-Hydroxybenzoyl-[acp] (MNXM743674; keggC:C21505), C7H5O2S*, charge 0, SMILES [*]SC(=O)C1=CC=C(O)C=C1
- CO2 (MNXM13; chebi:16526), CO2, charge 0, SMILES O=C=O
- NADP(+) (MNXM5; chebi:58349), C21H25N7O17P3, charge -3, SMILES NC(=O)C1=CC=C[N+]([C@@H]2O[C@H](COP(=O)([O-])OP(=O)([O-])OC[C@H]3O[C@@H](N4C=NC5=C4N=CN=C5N)[C@H](OP(=O)([O-])[O-])[C@@H]3O)[C@@H](O)[C@H]2O)=C1
- CoA (MNXM727276; chebi:57287), C21H32N7O16P3S, charge -4, SMILES CC(C)(COP(=O)([O-])OP(=O)([O-])OC[C@H]1O[C@@H](N2C=NC3=C2N=CN=C3N)[C@H](O)[C@@H]1OP(=O)([O-])[O-])[C@@H](O)C(=O)NCCC(=O)NCCS
- 17-(4-Hydroxyphenyl)heptadecanoyl-[acp] (MNXM743675; keggC:C21506), C23H37O2S*, charge 0, SMILES [*]SC(=O)CCCCCCCCCCCCCCCCC1=CC=C(O)C=C1
- H2O (WATER; mnx:WATER), H2O, charge 0, SMILES [H]O[H]
EC numbers: 2.3.1.261 ((4-hydroxyphenyl)alkanoate synthase)

The same reaction in each source database:
- KEGG R11615 (malonyl-CoA:4-hydroxybenzoyl-[4-hydroxyphenylalkanoate synthase] malonyltransferase (4-hydroxyphenylalkanoate-forming)): 4-Hydroxybenzoyl-[acp] + 8 Malonyl-CoA + 16 NADPH + 16 H+ <=> 17-(4-Hydroxyphenyl)heptadecanoyl-[acp] + 8 CO2 + 8 CoA + 16 NADP+ + 8 H2O
